Automatic matches of the figure's words to Homo sapiens gene names (unchecked): POSTN, STAT3, TAM, CCL22, CD4

Caption: The ascites fluid is composed of cellular and non-cellular components that contribute to the progression of EOC. (A) Macrophages are recruited to the peritoneal cavity by IL-8, found at high levels in ascites fluid, and POSTN, released by EOC cells. (B) Increased vascular permeability contributes to the accumulation of fluid within the peritoneal cavity. ROS released by macrophages decreases VCAM1 and VLA4, leading to increased permeability. VEGF, released by HGSOC cells, also contributes to increased permeability by decreasing the junctional protein Claudin-5 between endothelial cells. (C) EOC spheroids floating in ascites release POSTN and mucins, involved in macrophage recruitment, and miRNA-containing exosomes that polarize macrophages towards a TAM phenotype. TAMs then release TGF-β which activates further POSTN release and the JAK/STAT3 pathway in HGSOC cells, involved in increasing invasion capabilities through MMP-9 activation. TAMs also release TNF-α which activates the NF-κB pathway, involved in increasing the survival, proliferation, migration, and invasion of EOC cells. (D) CA125 on the surface of EOC cells plays a role in the adhesion of cancer cells to the mesothelium by binding to mesothelin on the surface of mesothelial cells. CA125 is also found in a soluble form in ascites fluid and increases the expression of MT1-MMP on mesothelial cells, leading to increased invasion of EOC cells. (E) TAMs play a role in suppressing the immune system in ascites fluid. Pro-inflammatory cytokines in ascites upregulate B7H4 receptor on TAMs. B7H4 binds to T cells and decreases their proliferation. TAMs also release CCL22, that recruit Tregs, and miRNA containing exosomes, that activate Tregs. Created with BioRender.com.
Paper: The Transcoelomic Ecosystem and Epithelial Ovarian Cancer Dissemination. Sabrina J. Ritch, et al. Front Endocrinol (Lausanne). 2022;13:886533. PMC9096207, F2
Pathway figure: Transcoelomic Ecosystem and Epithelial Ovarian Cancer Dissemination
